Pathway: Glycolipid metabolism
Organism: Mycobacterium tuberculosis (strain ATCC 25618 / H37Rv)

Class: Glycolipid metabolism

Member: Trehalose 2-sulfotransferase, gene stf0 (Rv0295c), UniProt O53699, EC 2.8.2.37
  alpha,alpha-trehalose + 3'-phosphoadenylyl sulfate = 2-O-sulfo-alpha,alpha-trehalose + adenosine 3',5'-bisphosphate + H(+) [RHEA:41608] PMID:15258569
  Evidence for the pathway: experimental (PMID:15258569)
